References for The Tension-induced Vesicle Fusion (TiVF) Family (TC 1.N.8)

Gao, L., R. Lipowsky, and J. Shillcock. (2008). Tension-induced vesicle fusion: pathways and pore dynamics. Soft Matter 4: 1208-1214.